Organism: Pseudomonas aeruginosa PAO1
Location: Cytoplasmic Membrane
General function: protein secretion by the type III secretion system, secretion, protein secretion

Protein: translocation protein in type III secretion (pscU, PA1690)